Inhibition, VegfR2
Key event 305, AOP-Wiki

Level of organisation: Molecular
Cell type: somatic cell
Component: process vascular endothelial growth factor receptor 2 binding (GO:0043184), object vascular endothelial growth factor receptor 2 (PR:000002112), action decreased
Component: process vascular endothelial growth factor receptor 2 binding (GO:0043184), object vascular endothelial growth factor receptor 1 (PR:000007563), action decreased
Downstream events: Reduction, Angiogenesis
Taxa (evidence): zebra fish (moderate), mouse (high), rat (low), human (moderate)

Part of:
- Disruption of VEGFR Signaling Leading to Developmental Defects (AOP 43, as molecular initiating event)

How it works:
The VEGFR system is an important molecular regulator of physiological and pathological blood vessel development. The central players are vascular endothelial growth factor receptors (VEGFR1, VEGFR2, VEGFR3) and five VEGF ligands that bind and activate these receptors during vasculogenesis, angiogenesis and lymphogenesis [Shibuya, 2013]. The MIE:305 target, VEGFR2, belongs to Class IV transmembrane receptor tyrosine kinases (RTKs) that play critical roles in the origin and progression of many adverse outcomes linked to vascular biology. Direct evidence supporting its role in developmental angiogenesis comes from functional inactivation in mouse VEGFR knockout models. For example, a targeted mutation in flt-1 showed Vegfr1(-/-) embryos formed endothelial cells in both embryonic and extra-embryonic regions but assembled these cells into abnormal vascular channels and died in utero at mid-somite stages [Fong et al. 1995]. Functional inactivation of flk-1 showed that Vegfr2(-/-) embryos died much earlier due to deficiencies in hematopoeisis and organized blood vessels [Shalaby et al. 1995]. It’s endogenous ligand, Vascular Endothelial Growth Factor-A (VEGF-A), in particular the VEGF165 splice variant, plays a key role in the regulation of angiogenesis during early embryogenesis. Mouse embryos heterozygous for the Vegf gene died from impaired angiogenesis and hematopoeisis in Vegf(+/-) heterozygotes during organogenesis [Ferrara et al. 1996]. Nullizygotes died earlier showing that progressive severity in a quantitative gene dose-dependent manner [Carmeliet et al. 1996]. VEGF-A is a soluble protein that acts directly on endothelial cells and their precursors through VEGFR1 (Flt-1) and VEGFR2 (KDR/Flk-1). The former is a decoy receptor that traps VEGF-A into corridors preventing interaction with the active receptor, VEGFR2 [Roberts et al. 2004]. Environmental stressors (drugs/chemicals) may perturb VEGFR-dependent angiogenesis [Belair et al. 1996a,b]. Multiple mechanisms are involved, including direct effects on VEGFR2 structure-function as well as VEGF-A bioavailability or binding kinetics [Gustafsdottir et al. 2008]. The duality is relevant to MIE:305 because receptor affinity for VEGF is ten-fold higher at VEGFR1, whereas kinase activity is ten-fold higher at VEGFR2 [Fischer et al. 2008; Shibuya, 2013]. As such, VEGFR2 promotes angiogenesis whereas VEGFR1 acts as a ligand-trap to prevent VEGF-A interaction with VEGFR2 [Hiratsuka et al. 1998]. In this AOP, decreased VEGFR2 binding is the quantitative basis for an effect of stressors on VEGFR2 activation of the ‘master switch’ in developmental angiogenesis.

How it is measured or detected:
A number of targeted and high-throughput assays are used to quantitively assess chemical effects leading to reduced VEGFR2 activity. Starting with VEGF availability as a preceding event, a cell-based reporter gene assay has screened approximately 73,000 compounds in a quantitative high-throughput screening (HTS) approach [Xia et al. 2009]. That assay measures cellular VEGF-secretion in an ME-180 cervical carcinoma HRE (hypoxia-response element) reporter cell line as a genetic response to hypoxia-induced Vegf expression. Proximity Ligation Assays (PLAs) have been used to evaluate small molecule inhibitors of VEGF-A165 binding to solubilized VEGFRs [Gustafsdottir et al. 2008]. PLAs are fit for the purpose of monitoring the kinetics of formation and inhibition of ligand–receptor complexes through different mechanisms of interference with VEGF-A165 or its cognate binding site. This allows quantitative evaluation of the potency of chemical inhibitors based on computing half-maximal inhibitory concentrations (IC50) in concentration-response curves. The inhibition of VEGF-A165 binding to VEGFR2 correlated well in these assays with results obtained by measuring receptor phosphorylation following exposure to molecular probes or pharmacological reagents specific to VEGF-VEGFR2 receptor capacity and kinase activity [Gustafsdottir et al. 2008]. HTS platforms have also been used to screen neary 1,000 compounds in the ToxCast/Tox21 chemical library for effects on human VEGFR2 bioactivity (https://comptox.epa.gov/dashboard/) [Kavlock et al. 2012; Judson et al. 2016; Richard et al. 2016; Thomas et al. 2018]. This biochemical (cell-free) assay is one of 331 enzymatic and receptor signaling assays under the ‘NovaScreen’ (ToxCast_NVS) platform [Knudsen et al. 2011; Sipes et al. 2013]. VEGFR2 enzymatic activity is measured as an electrophoretic shift in migration of a specific fluorescein-peptide substrate to the fluorescein-phosphopeptide upo 1-hour incubation with ATP. Concentration response to a test chemical is detected by a change in activity, which may be decreased or increased depending on the nature of a drug or chemical’s effect on VEGFR2 catalysis or autophosphorylation, respectively with automated curve-fits [Knudsen et al. 2011; Sipes et al. 2013]. Also, in ToxCast, a multiplex assay described under the ‘BioSeek’ (ToxCast_BSK) platform exists for VEGFR2 bioactivity in a cell-based co-culture system [Kleinstreuer et al. 2014]. This assay measures increased or decreased levels of VEGFR2-immunoreactive protein by ELISA in primary human umbilical vein cells (HUVEC) conditioned to simulate proinflammation with histamine and IL4. Concentration response to a test chemical is curve-fitted to indicate changes in VEGFR2 receptor density. This is one of 87 endpoints covering molecular functions relevant to toxic and therapeutic pathways generated in eight cell systems for 641 environmental chemicals and 135 reference pharmaceuticals and failed drugs [Kleinstreuer et al. 2014].

Taxonomic applicability:
There is strong phylogenetic conservation of VEGFR2 genes [Shibuya, 2002]. For example, the amino acid homology ranges from 79.9 - 96.1% for the critical autophosphorylation domain across species of fish, birds, rodents with humans. This suggests a conserved molecular basis to regulation of blood vessel development and implies broad taxonomic applicability to VEGFR2 inhibition. Direct evidence for this comes from the susceptibility of vascular development to pharmacological inhibitors of human VEGFR2 kinase activity. Vatalanib (PTK787), for example, is a potent inhibitor of human VEGFR2 kinase activity [Wood et al. 2002] and disrupted angiogenic vessel formation in early zebrafish embryos at submicromolar concentrations [Tal et al. 2014].

References:
Argraves WS, Larue AC, Fleming PA, Drake CJ. VEGF signaling is required for the assembly but not the maintenance of embryonic blood vessels. Developmental dynamics : an official publication of the American Association of Anatomists. 2002;225(3):298-304.
Belair DG, Schwartz MP, Knudsen T and Murphy WL. Human iPSC-derived endothelial cell sprouting assay in synthetic hydrogel arrays. Acta Biomater. 2016; 39: 12-24. PMID:27181878.
Bhattacharya R1, Kwon J, Li X, Wang E, Patra S, Bida JP, Bajzer Z, Claesson-Welsh L and Mukhopadhyay D (2009) Distinct role of PLCbeta3 in VEGF-mediated directional migration and vascular sprouting. J Cell Sci. 122: 1025-1034.
Carmellet P, Ferreira V, Breier G, Pollefeyt S, Kleckens L, Gertsenstein M, Fahrig M, Vandenhoeck A, Harpal K, Eberhardt C, Declercq C, Pawlling J, Moons L, Collen D, Resau W, Nagy A (1996) Abnormal blood vessel development and lethality in embryos lacking a single VEGF allele. Nature 380: 435–439.
Chan J, Bayliss PE, Wood JM, Roberts TM (2002) Dissection of angiogenic signaling in zebrafish using a chemical genetic approach. Cancer Cell. 1: 257-267. (Note: this paper describes the use of Vatalanib to inhibit VEGFR; PTK787 is a synonym for Vatalanib.)
Chappell JC, Taylor SM, Ferrara N, Bautch VL. Local guidance of emerging vessel sprouts requires soluble Flt-1. Developmental cell. 2009;17(3):377-86.
Chen DB, Zheng J. Regulation of placental angiogenesis. Microcirculation (New York, NY : 1994). 2014;21(1):15-25. Douglas NC, Tang H, Gomez R, Pytowski B, Hicklin DJ, Sauer CM, et al. Vascular endothelial growth factor receptor 2 (VEGFR-2) functions to promote uterine decidual angiogenesis during early pregnancy in the mouse. Endocrinology. 2009;150(8):3845-54.
Dorrell MI, Aguilar E, Friedlander M. Retinal vascular development is mediated by endothelial filopodia, a preexisting astrocytic template and specific R-cadherin adhesion. Investigative ophthalmology & visual science. 2002;43(11):3500-10.
Eichmann A, Thomas JL. Molecular parallels between neural and vascular development. Cold Spring Harbor perspectives in medicine. 2013;3(1):a006551. Habeck H, Odenthal J, Walderich B, Maischein H, Schulte-Merker S. Analysis of a zebrafish VEGF receptor mutant reveals specific disruption of angiogenesis. Current biology : CB. 2002;12(16):1405-12.
Ferrara N, Carver-Moore K, Chen H, Dowd M, Lu L, O’Shea KS, Powell-Braxton L, Hillan KJ, Moore MW (1996) Heterozygous embryonic lethality induced by targeted inactivation of the VEGF gene. Nature. 380: 439–442.
Fischer et. al (2008) Nat Rev Cancer 8: 942–956.
Fong GH, Rossant J, Gertsenstein M, Breitman ML (1995) Role of the Flt-1 receptor tyrosine kinase in regulating the assembly of vascular endothelium. Nature 376: 66-70.
Gustafsdottir SM, Wennstrom S, Fredriksson S, Schallmeiner E, Hamilton AD, Sebti SM and Landegren U (2008) Use of proximity ligation to screen for inhibitors of interactions between vascular endothelial growth factor A and its receptors. Clinical Chem 54: 1218-1225.
Hiratsuka S, Minowa O, Kuno J, Noda T, Shibuya M (1998) Flt-1 lacking the tyrosine kinase domain is sufficient for normal development and angiogenesis in mice. Proc Natl Acad Sci USA 95: 9349-9354.
Hogan KA, Ambler CA, Chapman DL, Bautch VL. The neural tube patterns vessels developmentally using the VEGF signaling pathway. Development (Cambridge, England). 2004;131(7):1503-13.
Jang GH, Park IS, Lee SH, Huh TL, Lee YM. Malachite green induces cardiovascular defects in developing zebrafish (Danio rerio) embryos by blocking VEGFR-2 signaling. Biochemical and biophysical research communications. 2009;382(3):486-91.
Kendall RL, Rutledge RZ, Mao X, Tebben AJ, Hungate RW and Thomas KA (1999) J Biol Chem 274: 6453-6460.
Kleinstreuer N, Dix D, Rountree M, Baker N, Sipes N, Reif D, Spencer R and Knudsen T (2013) A computational model predicting disruption of blood vessel development. PLoS Comp Biol 9(4): 1-20. e1002996.
Kleinstreuer NC, Judson RS, Reif DM, Sipes NS, Singh AV, Chandler KJ, DeWoskin R, Dix D, Kavlock R and Knudsen TB (2011) Environmental impact on vascular development predicted by high-throughput screening. Environmental Hlth Persp 119: 1596-1603.
Kleinstreuer N, Yang J, Berg E, Knudsen T, Richard A, Martin M, Reif D, Judson R, Polokoff M, Kavlock R, Dix D and Houck K (2014) Phenotypic screening of the ToxCast chemical library to classify toxic and therapeutic mechanisms. Nature Biotech 32: 583-591.
Knudsen TB, Houck K, Sipes NS, Judson RS, Singh AV, Weissman A, Kleinstreuer NC, Mortensen H, Reif D, Setzer RW, Martin MT, Richard A, Dix DJ, and Kavlock RJ (2011) Activity profiles of 320 ToxCast™ chemicals evaluated Across 292 biochemical targets. Toxicology 282: 1-15
Knudsen TB, Kleinstreuer NC (2011). Disruption of embryonic vascular development in predictive toxicology. Birth defects research Part C 93: 312-323.
Ligi I, Simoncini S, Tellier E, Grandvuillemin I, Marcelli M, Bikfalvi A, et al. Altered angiogenesis in low birth weight individuals: a role for anti-angiogenic circulating factors. The journal of maternal-fetal & neonatal medicine : the official journal of the European Association of Perinatal Medicine, the Federation of Asia and Oceania Perinatal Societies, the International Society of Perinatal Obstet. 2014;27(3):233-8.
Liu H, Yang Q, Radhakrishnan K, Whitfield DE, Everhart CL, Parsons-Wingerter P, et al. Role of VEGF and tissue hypoxia in patterning of neural and vascular cells recruited to the embryonic heart. Developmental dynamics : an official publication of the American Association of Anatomists. 2009;238(11):2760-9.
Nimmagadda S, Geetha Loganathan P, Huang R, Scaal M, Schmidt C, Christ B. BMP4 and noggin control embryonic blood vessel formation by antagonistic regulation of VEGFR-2 (Quek1) expression. Developmental biology. 2005;280(1):100-10.
Roberts DM, Kearney JB, Johnson JH, Rosenberg MP, Kumar R, Bautch VL. The vascular endothelial growth factor (VEGF) receptor Flt-1 (VEGFR-1) modulates Flk-1 (VEGFR-2) signaling during blood vessel formation. The American journal of pathology. 2004;164(5):1531-5.
Saili KS, Franzosa JA, Baker NC, Ellis-Hutchings RG, Settivari RS, Carney EW, Spencer R, Zurlinden TJ, Kleinstreuer NC, Li S, Xia M and Knudsen TB. Systems Modeling of Developmental Vascular Toxicity. Curr Opin Toxicol. 2019; 15(1): 55-63. PMID:32030360.
Shalaby F, Rossant J, Yamaguchi TP, Gertsenstein M, Wu XF, Breitman ML, Schuh AC (1995) Failure of blood-island formation and vasculogenesis in Flk-1-deficient mice. Nature 376: 62-66.
Shibuya M (2013) Vascular endothelial growth factor and its receptor system: physiological functions in angiogenesis and pathological roles in various diseases. J Biochem. 153: 13-19.
Shirinifard A, McCollum CW, Bolin MB, Gustafsson JA, Glazier JA, Clendenon SG. 3D quantitative analyses of angiogenic sprout growth dynamics. Developmental dynamics : an official publication of the American Association of Anatomists. 2013;242(5):518-26.
Sipes NS, Martin MT, Kothiya P, Reif DM, Judson R, Richard A, Houck KA, Dix DJ, Kavlock RJ and Knudsen TB (2013) Profiling 976 ToxCast chemicals across 331 enzymatic and receptor signaling assays Chem Res Toxicol 26: 878-895.
Stankunas K, Ma GK, Kuhnert FJ, Kuo CJ, Chang CP. VEGF signaling has distinct spatiotemporal roles during heart valve development. Developmental biology. 2010;347(2):325-36.
Tal TL, McCollum CW, Harris PS, Olin J, Kleinstreuer N, Wood CE, Hans C, Shah S, Merchant FA, Bondesson M, Knudsen TB, Padilla S and Hemmer MJ. Immediate and long-term consequences of vascular toxicity during zebrafish development. Reprod Toxicol. 2014; 48: 51-61. PMID:24907688.
van den Akker NM, Molin DG, Peters PP, Maas S, Wisse LJ, van Brempt R, et al. Tetralogy of fallot and alterations in vascular endothelial growth factor-A signaling and notch signaling in mouse embryos solely expressing the VEGF120 isoform. Circulation research. 2007;100(6):842-9.
Williams CK, Li JL, Murga M, Harris AL, Tosato G. Up-regulation of the Notch ligand Delta-like 4 inhibits VEGF-induced endothelial cell function. Blood. 2006;107(3):931-9.
Wood JM, Bold G, Buchdunger E, Cozens R, Ferrari S, Frei J, Hofmann F, Mestan J, Mett H, O'Reilly T, Persohn E, Rösel J, Schnell C, Stover D, Theuer A, Towbin H, Wenger F, Woods-Cook K, Menrad A, Siemeister G, Schirner M, Thierauch KH, Schneider MR, Drevs J, Martiny-Baron G, Totzke F (2000) PTK787/ZK 222584, a novel and potent inhibitor of vascular endothelial growth factor receptor tyrosine kinases, impairs vascular endothelial growth factor-induced responses and tumor growth after oral administration. Cancer Res 60: 2178-2189.
Xia M, Bi K, Huang R, Cho MH, Sakamuru S, Miller SC, et al. Identification of small molecule compounds that inhibit the HIF-1 signaling pathway. Molecular cancer. 2009;8:117.
Yabu T, Tomimoto H, Taguchi Y, Yamaoka S, Igarashi Y, Okazaki T. Thalidomide-induced antiangiogenic action is mediated by ceramide through depletion of VEGF receptors, and is antagonized by sphingosine-1-phosphate. Blood. 2005;106(1):125-34.